Activation of the mTORC1 signaling by ubiquitination and degradation of GATOR1 subunit DEPDC5 by KLHL22 (Human)
GO-CAM causal activity model. Organism: Homo sapiens.

Activities in causal order:
1. ubiquitin ligase complex scaffold activity, enabled by CUL3 [PMID 29769719]
   input: KLHL22 [PMID 29769719]
   part of: proteasome-mediated ubiquitin-dependent protein catabolic process (part of positive regulation of TORC1 signaling (part of cellular response to amino acid stimulus)) [PMID 29769719]
   directly positively regulates (+) step 2 (KLHL22 ubiquitin-like ligase-substrate adaptor activity) [PMID 29769719]
2. ubiquitin-like ligase-substrate adaptor activity, enabled by KLHL22 [PMID 29769719]
   input: DEPDC5 [PMID 29769719]
   occurs in: lysosome [PMID 29769719]
   part of: proteasome-mediated ubiquitin-dependent protein catabolic process (part of positive regulation of TORC1 signaling (part of cellular response to amino acid stimulus)) [PMID 29769719]
   provides input for step 3 (RBX1 ubiquitin protein ligase binding) [PMID 29769719]
3. ubiquitin protein ligase binding, enabled by RBX1 [PMID 29769719]
   input: DEPDC5 [PMID 29769719]
   part of: proteasome-mediated ubiquitin-dependent protein catabolic process (part of positive regulation of TORC1 signaling (part of cellular response to amino acid stimulus)) [PMID 29769719]
   directly negatively regulates (-) step 4 (DEPDC5 small GTPase binding) [PMID 29769719]
4. small GTPase binding, enabled by DEPDC5 [PMID 35338845]
   input: RRAGA [PMID 35338845]; RRAGC [PMID 35338845]
   occurs in: lysosomal membrane [PMID 28199306]
   part of: negative regulation of TORC1 signaling (part of cellular response to amino acid starvation) [PMID 35338845]
   directly negatively regulates (-) step 5 (RRAGC GDP binding) [PMID 35338845]
5. GDP binding, enabled by RRAGC [PMID 31601708, PMID 31601764]
   occurs in: lysosomal membrane [PMID 31601708]
   part of: positive regulation of TORC1 signaling (part of cellular response to nutrient levels) [PMID 31601708]

Gene products: CUL3, DEPDC5, KLHL22, RBX1, RRAGA, RRAGC